FBXW2
Type: protein
Organism: Homo sapiens
Identifier: Q9UKT8
Protein name: F-box/WD repeat-containing protein 2

Curated causal relations that act on it:
1. VRK2 (Serine/threonine-protein kinase VRK2) down-regulates the activity of FBXW2 by phosphorylation.
  Evidence (PMID 28090088; Homo sapiens): Collectively, CK1 and VRK2, but not GRK2 kinase, appears to mediate FBXW2 phosphorylation at the beta-TrCP binding motif. We followed this lead, and inactivated VRK2 and GRK2 by siRNA silencing, or CK1 and VRK2 by small molecule inhibitor IC-261, and found that GRK2 knockdown had no effect, whereas CK1 and VRK2 inhibition or VRK2 silencing largely blocked the degradation of exogenously expressed FBXW2 (XREF_FIG and XREF_SUPPLEMENTARY).